RHEA:56288: albendazole monooxygenase (hydroxylating)

Enzyme classification: EC 1.14.14.74, albendazole monooxygenase (hydroxylating)
Equation: albendazole + reduced [NADPH--hemoprotein reductase] + O2 = hydroxyalbendazole + oxidized [NADPH--hemoprotein reductase] + H2O + H(+)
Left side:
- albendazole: CHEBI:16664; formula C12H15N3O2S, charge 0; SMILES CCCSc1ccc2[nH]c(NC(=O)OC)nc2c1
- reduced [NADPH--hemoprotein reductase]: GENERIC:11964; reactive part FMNH2 (CHEBI:57618)
- O2 [dioxygen]: CHEBI:15379; formula O2, charge 0; SMILES O=O
Right side:
- hydroxyalbendazole: CHEBI:140182; formula C12H15N3O3S, charge 0; SMILES COC(=O)Nc1nc2cc(SCCCO)ccc2[nH]1
- oxidized [NADPH--hemoprotein reductase]: GENERIC:11965; reactive part FMN (CHEBI:58210)
- H2O [water]: CHEBI:15377; formula H2O, charge 0; SMILES O
- H(+) [hydron]: CHEBI:15378; formula H, charge 1; SMILES [H+]
Reaction SMILES (left to right): CCCSC1=CC2=C(C=C1)N/C(NC(=O)OC)=N\2.CC1=C(C)C=C2C(=C1)NC1=C(NC(=O)NC1=O)N2C[C@H](O)[C@H](O)[C@H](O)COP(=O)([O-])[O-].O=O>>COC(=O)N/C1=N/C2=C(C=CC(SCCCO)=C2)N1.CC1=C(C)C=C2C(=C1)/N=C1/C(=O)[N-]C(=O)N=C1N2C[C@H](O)[C@H](O)[C@H](O)COP(=O)([O-])[O-].[H]O[H].[H+]
Status: approved, chemically balanced.
Cross-references: MetaCyc RXN-19052; KEGG R12070

Enzymes curated in Swiss-Prot (1 proteins, 1 organisms):
- Homo sapiens (Human): CYP2J2, Cytochrome P450 2J2 (P51589; physiological direction left-to-right; experimental; PMID:23959307)

Literature: PMID:23959307
